Distribution, variety, and frequency of fusion events in thiamin biosynthesis
Systematic identification and analysis of frequent gene fusion events in metabolic pathways. Christopher S. Henry, et al. BMC Genomics. 2016;17:473. PMC4921024, Fig. 3

Distribution, variety, and frequency of fusion events in thiamin biosynthesis. The fusion architectures involving these genes as well as their identification data are given in (Additional file : Tables S3 A and B). The thiamin biosynthesis pathway enzymes, reactions, intermediates and fusion architectures are illustrated in this diagram following the same representation rules as in Fig. . The variety of fusions of each thiamin biosynthesis gene is shown on the top left insert. This variety is represented by a color range where the number of binary fusion events in which each gene participates (see Additional file : Table S3B), is proportional to the orange color intensity on the diagram (see left panel under compounds abbreviations section). The frequency of fusions of each thiamin biosynthesis gene is displayed on the top right insert. This frequency is expressed as a percentage and calculated as described in Methods. It is represented by a color range where the ratio for each thiamin gene mentioned above is proportional to the blue color intensity (see right panel under compounds abbreviations section)

Possible Mus musculus genes, matched automatically to the figure's text: tp, Hypt, Ten1, Thim
